Possible Homo sapiens genes, matched automatically to the figure's text: TP53, CDKN2A, MDM2

Caption: Reactivation of p53 pathway via Nutlin-3a in acute lymphoblastic leukemia (ALL). In response to oncogenic activation, ARF protein interacts with MDM2 sequestering it into the nucleolus. This binding prevents the proteasomal degradation of p53 that activates its target genes promoting several functions like apoptosis, growth arrest, DNA repair, and senescence. In ALL, 9p21 locus deletion and MDM2 overexpression eliminate the tumor surveillance mechanism based on ARF-MDM2 interaction leading to the p53 degradation. Nutlin-3a, a small molecule targeting MDM2, restores p53 pathway, suggesting a promising therapeutic option for ALL.
Paper: P53-MDM2 Pathway: Evidences for A New Targeted Therapeutic Approach in B-Acute Lymphoblastic Leukemia. Stefania Trino, et al. Front Pharmacol. 2016;7:491. PMC5159974, F1
Pathway figure: Reactivation of p53 pathway via Nutlin-3a in acute lymphoblastic leukemia (ALL)
